Lipoprotein biosynthesis (signal peptide cleavage) in Halalkalibacterium halodurans (strain ATCC BAA-125 / DSM 18197 / FERM 7344 / JCM 9153 / C-125) (Bacillus halodurans)

Class: Protein modification

Member: Lipoprotein signal peptidase, gene lspA (BH2543), UniProt Q9K9V2, EC 3.4.23.36
  Release of signal peptides from bacterial membrane prolipoproteins. Hydrolyzes -Xaa-Yaa-Zaa-|-(S,diacylglyceryl)Cys-, in which Xaa is hydrophobic (preferably Leu), and Yaa (Ala or Ser) and Zaa (Gly or Ala) have small, neutral side chains.
  Location: Cell membrane; Multi-pass membrane protein
  Evidence for the pathway: by sequence model
